Curated chemical-gene interactions, Comparative Toxicogenomics Database
Organism: Bos taurus

The compound results in decreased activity of protein:
- LPO (PMID 31729792)
- PTGS2 (PMID 21807015)

Compound: Propyl Gallate (MeSH D011435)
